Pathway: 4-amino-4-deoxy-alpha-L-arabinose undecaprenyl phosphate biosynthesis
Organism: Shigella dysenteriae serotype 1 (strain Sd197)

Class: Glycolipid biosynthesis

Sub-pathway: 4-amino-4-deoxy-alpha-L-arabinose undecaprenyl phosphate from UDP-4-deoxy-4-formamido-beta-L-arabinose and undecaprenyl phosphate
Step 1 of 2: Undecaprenyl-phosphate 4-deoxy-4-formamido-L-arabinose transferase, gene arnC (SDY_2450), UniProt Q32DT4, EC 2.4.2.53
  UDP-4-deoxy-4-formamido-beta-L-arabinose + di-trans,octa-cis-undecaprenyl phosphate = 4-deoxy-4-formamido-alpha-L-arabinopyranosyl di-trans,octa-cis-undecaprenyl phosphate + UDP [RHEA:27722]
  Location: Cell inner membrane; Multi-pass membrane protein
  Function: Catalyzes the transfer of 4-deoxy-4-formamido-L-arabinose from UDP to undecaprenyl phosphate. The modified arabinose is attached to lipid A and is required for resistance to polymyxin and cationic antimicrobial peptides.
  Evidence for the pathway: by sequence model
Step 2 of 2: Probable 4-deoxy-4-formamido-L-arabinose-phosphoundecaprenol deformylase ArnD, gene arnD (SDY_2452), UniProt Q32DT2, EC 3.5.1.n3
  4-deoxy-4-formamido-alpha-L-arabinopyranosyl di-trans,octa-cis-undecaprenyl phosphate + H2O = 4-amino-4-deoxy-alpha-L-arabinopyranosyl di-trans,octa-cis-undecaprenyl phosphate + formate [RHEA:27734]
  Function: Catalyzes the deformylation of 4-deoxy-4-formamido-L-arabinose-phosphoundecaprenol to 4-amino-4-deoxy-L-arabinose-phosphoundecaprenol. The modified arabinose is attached to lipid A and is required for resistance to polymyxin and cationic antimicrobial peptides.
  Evidence for the pathway: by sequence model
